Automatic matches of the figure's words to Homo sapiens gene names (unchecked): PELP1, SENP3, TEX10

Caption: The human Rix1 scaffolding complex is implicated in various biological functions in the cell nucleus including large subunit (60 S) ribosome assembly, heterochromatin maintenance, and steroid receptor coactivation of transcription. PELP1 is the central scaffold of the Rix1 complex and is likely primarily associated with, and functions within, this complex in the nucleus during its roles in ribosome assembly and heterochromatin maintenance. PELP1 facilitation/influence on ERα coactivation is likely a secondary or tertiary effect in the heterogenous and functionally diverse ERα signaling pathway. We hypothesize that PELP1 can influence ERα coactivation in transient/unique states, possibly when PELP1 is dissociated from the Rix1 complex either normally or during altered states of PELP1 proteostasis in the cell. This dissociation from the Rix1 complex may allow PELP1 to undergo conformational structural changes that form favorable LxxLL/PxxP motifs allowing for ERα co-regulation. Illustration created with BioRender.com.
Paper: Cryo-EM reveals the architecture of the PELP1-WDR18 molecular scaffold. Jacob Gordon, et al. Nat Commun. 2022;13:6783. PMC9646879, F7
Pathway figure: Various biological functions of the human Rix1 scaffolding complex
